Organism: Homo sapiens

Regulation collected from pathway and interaction resources:
- PRKACA (cAMP-dependent protein kinase catalytic subunit alpha) inhibits [this gene product] [HPRD, Kinexus, NCI-PID, PhosphoPoint, PhosphoSite, SIGNOR, Wang, iPTMnet, phosphoELM; PMID 14701748, 15242608, 31633931, 16809764]
- Signalling regulators without a cited paper, each activates [this gene product]: CDK7, CLK1, DYRK1B, LCK [Wang]
- Signalling regulators without a cited paper, each acts on [this gene product]: PRKX, PRKY [HPRD, PhosphoSite, phosphoELM]
- AR (Androgen receptor) regulates transcription of [this gene product] [HTRIdb; PMID 20610535]
- FOXP3 (Forkhead box protein P3) regulates transcription of [this gene product] [HTRIdb; PMID 20554955]
- SOX4 (Transcription factor SOX-4) induces transcription of [this gene product] [HOCOMOCO, TRRUST, DoRothEA confidence A; PMID 23482931]
- hsa-miR-216b-5p targets the mRNA of [this gene product] [miRTarBase; PMID 26408293]
- 6918328 inhibits [this gene product] [SIGNOR; PMID 17868033, 20139990]
- 24756910 inhibits [this gene product] [SIGNOR; PMID 20143778]
- 6918848 inhibits [this gene product] [SIGNOR; PMID 31908417]
- Small molecules without a cited paper, each acts on [this gene product]: 30323, 5311, 5352062, 6918638, 6918837 [CancerDrugsDB]
- Phosphorylation at Ser39 by PRKACA [HPRD, KEA, NCI-PID, PhosphoSite, SIGNOR, phosphoELM; PMID 14701748, 16809764]; PRKX [HPRD, PhosphoSite, phosphoELM]; PRKY [HPRD, PhosphoSite, phosphoELM]
- Binding partners, no direction known: RUNX1T1 [HPRD, SPIKE; PMID 11533236, 12874834, 16713569]

Intercellular roles and location: intracellular, receptor

Target: HDAC8
Identifier: Q9BY41
Protein name: Histone deacetylase 8